# MLL4 complex

Organism: Homo sapiens
Source: CORUM
Cell line: HeLa nuclear extracts
Purification: mass spectrometry studies of complexes; pull down
Reference: PMID 23508102

Corresponding to protein MLL4, the authors refer to isoform 3 of Uniprot: O14686 (O14686-3).

Subunits (9):
- RBBP5 (RB binding protein 5, histone lysine methyltransferase complex subunit): Retinoblastoma-binding protein 5
- PAXIP1 (PAX interacting protein 1): PAX-interacting protein 1
- WDR5 (WD repeat domain 5): WD repeat-containing protein 5
- PAGR1 (PAXIP1 associated glutamate rich protein 1): PAXIP1-associated glutamate-rich protein 1
- ASH2L (ASH2 like, histone lysine methyltransferase complex subunit): Set1/Ash2 histone methyltransferase complex subunit ASH2
- NCOA6 (nuclear receptor coactivator 6): Nuclear receptor coactivator 6
- DPY30 (dpy-30 histone methyltransferase complex regulatory subunit): Protein dpy-30 homolog; 3 copies
- KMT2D (lysine methyltransferase 2D): Histone-lysine N-methyltransferase 2D
- KDM6A (lysine demethylase 6A): Lysine-specific demethylase 6A

Functions: nucleus; chromatin organization; regulation of DNA-templated transcription; histone H3 methyltransferase activity
